Psoriatic arthritis is a multifactor disease
The Molecular Pathophysiology of Psoriatic Arthritis—The Complex Interplay Between Genetic Predisposition, Epigenetics Factors, and the Microbiome. Ana L. Carvalho, et al. Front Mol Biosci. 2021;8:662047. PMC8047476, F1

Psoriatic arthritis is a multifactor disease. Dendritic cells (DC) play a central role in the pathogenesis of psoriatic arthritis. DC activated by different stimuli produce and secrete IL-23 and IL-12 which further stimulate Th17, γδT cells and ILC3 and Th1 cells, respectively, leading to the production of inflammatory cytokines. Inflammatory cytokines can act by activating the JAK/STAT signaling pathway which regulates the expression of RANKL. RANKL binds to RANK activating osteoclast precursors. Environmental triggers such as changes in the microbiota, PAMPs (pathogen associated molecular patterns), and LPS can trigger the development of inflammatory cascades such as the MyD88/IRAK/TRAF6 pathway. Epigenetic mechanism, namely non-coding RNAs (e.g., MiR-146a), has been suggested as a critical link between environmental triggers and aberrant inflammatory responses. PsA genetic associations are highlighted with a red *.

Possible Homo sapiens genes, matched automatically to the figure's text: TLR4, MYD88, STAT3, IL23R
